Target: WD repeat domain 5
Class: protein
Family: WD repeat-containing proteins
Genes: human WDR5; mouse Wdr5; rat Wdr5

Ligands:
1. HBI-2375 (inhibitor, binding; pKi 8.3; human)
2. MS40 (inhibitor, binding; pKd 6.9; human; PMID 35525905)
3. OICR-9429 (inhibitor, binding, selective; pKd 7.6; human; PMID 26379026)
4. compound 22 [PMID:  38085679] (inhibitor, inhibition; pKi 10.7; human; PMID 38085679)
5. compound 41 [PMID: 35436124] (inhibitor, binding; pKi 10.7; human; PMID 35436124)
6. MS132 (binding; pKd 6.9; human; PMID 38019706)